Pathway figure: Scalable Route to Electroactive and Light Active Perylene Diimide Dye Polymer Binder for Lithium-Ion Batteries
Paper: Scalable Route to Electroactive and Light Active Perylene Diimide Dye Polymer Binder for Lithium-Ion Batteries. Pierre Ranque, et al. ACS Appl Energy Mater. 2020 Mar 23;3(3):2271-2277. PMC7493281, Scheme 1

Caption: . (a) Schematic Representation of the New Scale-Up Synthesis Pathway Developed; (b) Synthesis of the Asymmetric Perylene Diimide Alcohols (1–4); (c) Synthesis of the Desired Analogous Polymers via Grafting (4–6).
